Regulon: ykoK regulon
Species: Clostridium nexile DSM 1787
Database: RegPrecise 3
Biological process: Magnesium homeostasis
Effector: Magnesium ion, (Mg2+)
Regulator family: RF00380
Regulog: ykoK - Clostridiaceae
Regulator type: RNA regulatory element
Size: 1 genes in 1 operons
Method: comparative genomics reconstruction; positions are relative to the first gene's start codon

Regulated operons:
- mgtE. Element: ATAAGATTCGGTAGG... at -354 (score 76.8). Genes: mgtE (CLONEX_03217): Magnesium transporter.
